RHEA:43420: 1-(9Z-octadecenoyl)-2-hexadecanoyl-sn-glycerol + ATP = 1-(9Z)-octadecenoyl-2-hexadecanoyl-sn-glycero-3-phosphate + ADP + H(+)

Left side:
- 1-(9Z-octadecenoyl)-2-hexadecanoyl-sn-glycerol [1-oleoyl-2-palmitoyl-sn-glycerol]: CHEBI:75447; formula C37H70O5, charge 0; SMILES CCCCCCCC/C=C\CCCCCCCC(=O)OC[C@H](CO)OC(=O)CCCCCCCCCCCCCCC
- ATP [ATP(4−)]: CHEBI:30616; formula C10H12N5O13P3, charge -4; SMILES Nc1ncnc2c1ncn2[C@@H]1O[C@H](COP(=O)([O-])OP(=O)([O-])OP(=O)([O-])[O-])[C@@H](O)[C@H]1O
Right side:
- 1-(9Z)-octadecenoyl-2-hexadecanoyl-sn-glycero-3-phosphate [1-oleoyl-2-palmitoyl-sn-glycero-3-phosphate(2−)]: CHEBI:74551; formula C37H69O8P, charge -2; SMILES CCCCCCCC/C=C\CCCCCCCC(=O)OC[C@H](COP(=O)([O-])[O-])OC(=O)CCCCCCCCCCCCCCC
- ADP [ADP(3−)]: CHEBI:456216; formula C10H12N5O10P2, charge -3; SMILES Nc1ncnc2c1ncn2[C@@H]1O[C@H](COP(=O)([O-])OP(=O)([O-])[O-])[C@@H](O)[C@H]1O
- H(+) [hydron]: CHEBI:15378; formula H, charge 1; SMILES [H+]
Reaction SMILES (left to right): CCCCCCCC/C=C\CCCCCCCC(=O)OC[C@H](CO)OC(=O)CCCCCCCCCCCCCCC.NC1=NC=NC2=C1N=CN2[C@@H]1O[C@H](COP(=O)([O-])OP(=O)([O-])OP(=O)([O-])[O-])[C@@H](O)[C@H]1O>>CCCCCCCC/C=C\CCCCCCCC(=O)OC[C@H](COP(=O)([O-])[O-])OC(=O)CCCCCCCCCCCCCCC.NC1=NC=NC2=C1N=CN2[C@@H]1O[C@H](COP(=O)([O-])OP(=O)([O-])[O-])[C@@H](O)[C@H]1O.[H+]
Status: approved, chemically balanced.

Enzymes curated in Swiss-Prot (3 proteins, 3 organisms):
- Homo sapiens (Human): DGKZ, Diacylglycerol kinase zeta (Q13574; physiological direction left-to-right; experimental; PMID:8626588, PMID:9159104)
- Mus musculus (Mouse): Dgkz, Diacylglycerol kinase zeta (Q80UP3; physiological direction left-to-right; by similarity)
- Rattus norvegicus (Rat): Dgkz, Diacylglycerol kinase zeta (O08560; physiological direction left-to-right; by similarity)

Literature: PMID:8626588, PMID:9159104
